Abcb10 (MGI:MGI:1860508)
GO-CAM causal activity model. Organism: Mus musculus.

Annotated activities:
- Abcb10 has identical protein binding; input Abcb10 [PMID 15215243]
- Abcb10 has protein binding; input Snx3 [PMID 23416069]
Other statements:
- Abcb10 (located in mitochondrial inner membrane) [PMID 10835348]
- Abcb10 (located in mitochondrion) [PMID 15215243]